CPB1 (Homo sapiens): relations recorded in Comparative Toxicogenomics Database

CPB1 is affected by S-(1,2-dichlorovinyl)-L-cysteine [PMID 33725128, 35811015]; aflatoxin B1 [PMID 27153756]; all-trans-retinoic acid [PMID 23724009]; hydroquinone O-beta-D-glucopyranoside [PMID 17103032]; kojic acid [PMID 16595896]; lipopolysaccharide [PMID 35811015]; paracetamol [PMID 26690555]; silicon dioxide [PMID 25895662]; valproic acid [PMID 29154799].